CellML model, repository ModelEngineering/ExplorerSB: Computer Modeling of Mitochondrial Tricarboxylic Acid Cycle, Oxidative Phosphorylation, Metabolite Transport, and Electrophysiology (part 1 of 2)

Publication: PMID 17591785

This CellML version of the model runs in OpenCell and COR to replicate the results of the original MATLAB code. The units are consistent. Note, to run the model the step size must be small in the order of 1e-6 and the tolerances are in the order of 1e-12.
ABSTRACT: A computational model of mitochondrial metabolism and electrophysiology is introduced and applied to analysis of data from isolated cardiac mitochondria and data on phosphate metabolites in striated muscle in vivo. This model is constructed based on detailed kinetics and thermodynamically balanced reaction mechanisms and a strict accounting of rapidly equilibrating biochemical species. Since building such a model requires introducing a large number of adjustable kinetic parameters, a correspondingly large amount of independent data from isolated mitochondria respiring on different substrates and subject to a variety of protocols is used to parameterize the model and ensure that it is challenged by a wide range of data corresponding to diverse conditions. The developed model is further validated by both in vitro data on isolated cardiac mitochondria and in vivo experimental measurements on human skeletal muscle. The validated model is used to predict the roles of NAD and ADP in regulating the tricarboxylic acid cycle dehydrogenase fluxes, demonstrating that NAD is the more important regulator. Further model predictions reveal that a decrease of cytosolic pH value results in decreases in mitochondrial membrane potential and a corresponding drop in the ability of the mitochondria to synthesize ATP at the hydrolysis potential required for cellular function.
The original paper reference is cited below:
Computer Modeling of Mitochondrial Tricarboxylic Acid Cycle, Oxidative Phosphorylation, Metabolite Transport, and Electrophysiology, Fan Wu, Feng Yang, Kalyan C. Vinnakota, Daniel A. Beard, 2007, Journal of Biological Chemistry, volume 282, no. 34. PubMed ID: 17591785

Component Environment
  values: ExpType = 1, StateType = 2
Component parameters
  values: F = 0.096484 kilojoule per mole per millivolt, W_x = 0.651384 l water per l mito, W_i = 0.072376 l water per l mito, gamma = 5.99 per micrometer, rho_m = 272500 mg per mitochondria, n_A = 3, p_PI = 327 micrometer per second, p_A = 85 micrometer per second, p_TI = 85 micrometer per second, k_mADP = 3.5e-06 molar, theta = 0.6, k_O2 = 0.00012 molar, NAD_tot = 0.00297 molar, Q_tot = 0.00135 molar, cytC_tot = 0.0027 molar, A_tot = 0.01 molar, CR_tot = 0.0427 molar, CO2_tot_x = 0.0214 molar, FAD_tot = 0.0001 molar, C_IM = 6.75e-06 mole per l mito volume per mv, X_pdh = 0.205094 mole per second per l mito volume, X_cits = 9.82531 mole per second per l mito volume, X_acon = 0.0276654 mole per second per l mito volume, X_isod = 0.492048 mole per second per l mito volume, X_akgd = 0.08763 mole per second per l mito volume, K_ir_akgd = 6.04e-07 molar, X_scoas = 0.44852 mole per second per l mito volume, X_sdh = 0.0857887 mole per second per l mito volume, X_fum = 0.00707728 mole per second per l mito volume, X_mdh = 0.07706 mole per second per l mito volume, X_ndk = 0.0255435 mole per second per l mito volume, X_got = 4.55139 mole per second per l mito volume, X_PYRH = 2.99678e+08 mole per second per l mito volume per molar per molar, X_GLUH = 2.72511e+08 mole per second per l mito volume per molar per molar, X_CITMAL = 80.4321 mole per second per l mito volume per molar per molar, X_AKGMAL = 0.282091 mole per second per l mito volume, X_SUCMAL = 96.9956 mole per second per l mito volume per molar per molar, X_MALPI = 16.0624 mole per second per l mito volume per molar per molar, X_ASPGLU = 5.86562e-05 mole per second per l mito volume, X_C1 = 32364.8 mole per second per l mito volume per molar per molar, X_C3 = 0.790814 mole per second per l mito volume per molar per half molar, k_PI_1 = 3.24891e-05 molar, k_PI_2 = 0.00347454 molar, X_C4 = 0.000107609 mole per second per l mito volume per molar, X_F1 = 8120.39 mole per second per l mito volume per molar, X_ANT = 0.00752212 mole per second per l mito volume, X_PiHt = 3.33557e+07 mole per second per l mito volume per molar, k_PiHt = 0.00161252 molar, X_KH = 4.75802e+06 mole per second per l mito volume per molar per molar, X_Hle = 302.093 mole per second per l mito volume per molar per mv, J_AtC = 0 mole per second per l cyto volume
  W_c = {80 if ExpType = 1; 800 if ExpType = 2; 0.807 * 1.044 if ExpType = 3 or ExpType = 4; otherwise 80}
  V_mito = {0.2882 if ExpType = 3; 0.056 if ExpType = 4; otherwise 0}
  V_cyto = {0.6801 if ExpType = 3; 0.894 if ExpType = 4; otherwise 1}
  X_HK = {0.107108 if ExpType = 1 and StateType = 3; otherwise 0}
Component thermodynamic_data
  values: dGf1_H2O = -235.74 kilojoule per mole, dGf1_O2 = 16.4 kilojoule per mole, dGf1_NADH = 39.31 kilojoule per mole, dGf1_NAD = 18.1 kilojoule per mole, dGf1_QH2 = -23.3 kilojoule per mole, dGf1_COQ = 65.17 kilojoule per mole, dGf1_ATP = -2771 kilojoule per mole, dGf1_ADP = -1903.96 kilojoule per mole, dGf1_AMP = -1034.66 kilojoule per mole, dGf1_GTP = -2771 kilojoule per mole, dGf1_GDP = -1903.96 kilojoule per mole, dGf1_Cred = -27.41 kilojoule per mole, dGf1_Cox = -6.52 kilojoule per mole, dGf1_Pi = -1098.27 kilojoule per mole, dGf1_PCr = 0 kilojoule per mole, dGf1_Cr = -252.68 kilojoule per mole, dGf1_FADH2 = -67.6 kilojoule per mole, dGf1_FAD = 19.55 kilojoule per mole, dGf1_COASH = -0.72 kilojoule per mole, dGf1_ACCOA = -178.19 kilojoule per mole, dGf1_OAA = -794.74 kilojoule per mole, dGf1_CIT = -1165.59 kilojoule per mole, dGf1_ICIT = -1158.94 kilojoule per mole, dGf1_AKG = -793.41 kilojoule per mole, dGf1_SCOA = -507.55 kilojoule per mole, dGf1_SUC = -690.44 kilojoule per mole, dGf1_FUM = -603.32 kilojoule per mole, dGf1_MAL = -842.66 kilojoule per mole, dGf1_ASP = -692.26 kilojoule per mole, dGf1_GLU = -692.4 kilojoule per mole, dGf1_CO2_tot = -530.71 kilojoule per mole, dGf1_PYR = -470.82 kilojoule per mole, dGf1_GLC = -907.21 kilojoule per mole, dGf1_G6P = -1758.87 kilojoule per mole
  RT = {8.314 * (28 + 273.15) / 1000 if ExpType = 1; otherwise 8.314 * (37 + 273.15) / 1000}
Component P_ATP
  K_H = 1 * 10^(-6.59)
  K_Mg = 1 * 10^(-3.82)
  K_K = 1 * 10^(-1.013)
  P_ATP_x = 1 + H_x / K_H + Mg_x / K_Mg + K_x / K_K
  P_ATP_i = 1 + H_i / K_H + Mg_i / K_Mg + K_i / K_K
  P_ATP_c = 1 + H_c / K_H + Mg_c / K_Mg + K_c / K_K
  uATP_x = ATP_x * (1 + H_x / K_H) / P_ATP_x
  mATP_c = ATP_c * Mg_c / K_Mg / P_ATP_c
Component P_ADP
  K_H = 1 * 10^(-6.42)
  K_Mg = 1 * 10^(-2.79)
  K_K = 1 * 10^(-0.882)
  P_ADP_x = 1 + H_x / K_H + Mg_x / K_Mg + K_x / K_K
  P_ADP_i = 1 + H_i / K_H + Mg_i / K_Mg + K_i / K_K
  P_ADP_c = 1 + H_c / K_H + Mg_c / K_Mg + K_c / K_K
  uADP_x = ADP_x * (1 + H_x / K_H) / P_ADP_x
  mADP_c = ADP_c * Mg_c / K_Mg / P_ADP_c
Component P_AMP
  K_H = 1 * 10^(-6.22)
  K_Mg = 1 * 10^(-1.86)
  K_K = 1 * 10^(-0.6215)
  P_AMP_x = 1 + H_x / K_H + Mg_x / K_Mg + K_x / K_K
  P_AMP_i = 1 + H_i / K_H + Mg_i / K_Mg + K_i / K_K
  P_AMP_c = 1 + H_c / K_H + Mg_c / K_Mg + K_c / K_K
  uAMP_x = AMP_x * (1 + H_x / K_H) / P_AMP_x
Component P_GTP
  P_GTP_x = P_ATP_x
  P_GTP_i = P_ATP_i
  P_GTP_c = P_ATP_c
  K_H = K_H_ATP
  K_Mg = K_Mg_ATP
  K_K = K_K_ATP
  uGTP_x = GTP_x * (1 + H_x / K_H) / P_GTP_x
Component P_GDP
  P_GDP_x = P_ADP_x
  P_GDP_i = P_ADP_i
  P_GDP_c = P_ADP_c
  K_H = K_H_ADP
  K_Mg = K_Mg_ADP
  K_K = K_K_ADP
  uGDP_x = GDP_x * (1 + H_x / K_H) / P_GDP_x
Component P_PI
  K_H = 1 * 10^(-6.71)
  K_Mg = 1 * 10^(-1.69)
  K_K = 1 * 10^0.0074
  P_PI_x = 1 + H_x / K_H + Mg_x / K_Mg + K_x / K_K
  P_PI_i = 1 + H_i / K_H + Mg_i / K_Mg + K_i / K_K
  P_PI_c = 1 + H_c / K_H + Mg_c / K_Mg + K_c / K_K
  hPI_x = PI_x * H_x / K_H / P_PI_x
  hPI_i = PI_i * H_i / K_H / P_PI_i
Component P_COASH
  values: K_Mg = 1e+20 molar, K_K = 1e+20 molar
  K_H = 1 * 10^(-8.13)
  P_COASH_x = 1 + H_x / K_H
  P_COASH_i = 1 + H_i / K_H
  P_COASH_c = 1 + H_c / K_H
Component P_OAA
  values: K_H = 1e+20 molar, K_K = 1e+20 molar
  K_Mg = 1 * 10^(-0.8629)
  P_OAA_x = 1 + Mg_x / K_Mg
  P_OAA_i = 1 + Mg_i / K_Mg
  P_OAA_c = 1 + Mg_c / K_Mg
Component P_CIT
  K_H = 1 * 10^(-5.63)
  K_Mg = 1 * 10^(-3.37)
  K_K = 1 * 10^(-0.339)
  P_CIT_x = 1 + H_x / K_H + Mg_x / K_Mg + K_x / K_K
  P_CIT_i = 1 + H_i / K_H + Mg_i / K_Mg + K_i / K_K
  P_CIT_c = 1 + H_c / K_H + Mg_c / K_Mg + K_c / K_K
  uCIT_x = CIT_x * (1 + H_x / K_H) / P_CIT_x
  uCIT_i = CIT_i * (1 + H_i / K_H) / P_CIT_i
  hCIT_x = CIT_x * H_x / K_H / P_CIT_x
  hCIT_i = CIT_i * H_i / K_H / P_CIT_i
Component P_ICIT
  values: K_K = 1e+20 molar
  K_H = 1 * 10^(-5.64)
  K_Mg = 1 * 10^(-2.46)
  P_ICIT_x = 1 + H_x / K_H + Mg_x / K_Mg
  P_ICIT_i = 1 + H_i / K_H + Mg_i / K_Mg
  P_ICIT_c = 1 + H_c / K_H + Mg_c / K_Mg
Component P_SCOA
  values: K_Mg = 1e+20 molar, K_K = 1e+20 molar
  K_H = 1 * 10^(-3.96)
  P_SCOA_x = 1 + H_x / K_H
  P_SCOA_i = 1 + H_i / K_H
  P_SCOA_c = 1 + H_c / K_H
Component P_SUC
  K_H = 1 * 10^(-5.13)
  K_Mg = 1 * 10^(-1.17)
  K_K = 1 * 10^(-0.3525)
  P_SUC_x = 1 + H_x / K_H + Mg_x / K_Mg + K_x / K_K
  P_SUC_i = 1 + H_i / K_H + Mg_i / K_Mg + K_i / K_K
  P_SUC_c = 1 + H_c / K_H + Mg_c / K_Mg + K_c / K_K
Component P_FUM
  values: K_Mg = 1e+20 molar, K_K = 1e+20 molar
  K_H = 1 * 10^(-4.1)
  P_FUM_x = 1 + H_x / K_H
  P_FUM_i = 1 + H_i / K_H
  P_FUM_c = 1 + H_c / K_H
Component P_MAL
  K_H = 1 * 10^(-4.75)
  K_Mg = 1 * 10^(-1.55)
  K_K = 1 * 10^0.107
  P_MAL_x = 1 + H_x / K_H + Mg_x / K_Mg + K_x / K_K
  P_MAL_i = 1 + H_i / K_H + Mg_i / K_Mg + K_i / K_K
  P_MAL_c = 1 + H_c / K_H + Mg_c / K_Mg + K_c / K_K
Component P_CO2_tot
  values: K_Mg = 1e+20 molar, K_K = 1e+20 molar
  K_H = 1 * 10^(-9.82)
  P_CO2_tot_x = 1 + H_x / K_H
  P_CO2_tot_i = 1 + H_i / K_H
  P_CO2_tot_c = 1 + H_c / K_H
Component P_PYR
  values: K_H = 1e+20 molar, K_K = 1e+20 molar
  K_Mg = 1 * 10^(-1.02)
  P_PYR_x = 1 + Mg_x / K_Mg
  P_PYR_i = 1 + Mg_i / K_Mg
  P_PYR_c = 1 + Mg_c / K_Mg
Component P_G6P
  values: K_Mg = 1e+20 molar, K_K = 1e+20 molar
  K_H = 1 * 10^(-5.91)
  P_G6P_x = 1 + H_x / K_H
  P_G6P_i = 1 + H_i / K_H
  P_G6P_c = 1 + H_c / K_H
Component P_GLU
  values: K_K = 1e+20 molar
  K_H = 1 * 10^(-4.06)
  K_Mg = 1 * 10^(-1.82)
  P_GLU_x = 1 + H_x / K_H + Mg_x / K_Mg
  P_GLU_i = 1 + H_i / K_H + Mg_i / K_Mg
  P_GLU_c = 1 + H_c / K_H + Mg_c / K_Mg
Component P_ASP
  values: K_K = 1e+20 molar
  K_H = 1 * 10^(-3.65)
  K_Mg = 1 * 10^(-2.32)
  P_ASP_x = 1 + H_x / K_H + Mg_x / K_Mg
  P_ASP_i = 1 + H_i / K_H + Mg_i / K_Mg
  P_ASP_c = 1 + H_c / K_H + Mg_c / K_Mg
Component P_GLC
  values: K_H = 1e+20 molar, K_Mg = 1e+20 molar, K_K = 1e+20 molar
  P_GLC_c = 1
Component P_NAD
  values: K_H = 1e+20 molar, K_Mg = 1e+20 molar, K_K = 1e+20 molar
  P_NAD_x = 1
Component P_NADH
  values: K_H = 1e+20 molar, K_Mg = 1e+20 molar, K_K = 1e+20 molar
  P_NADH_x = 1
Component P_QH2
  values: K_H = 1e+20 molar, K_Mg = 1e+20 molar, K_K = 1e+20 molar
  P_QH2_x = 1
Component P_COQ
  values: K_H = 1e+20 molar, K_Mg = 1e+20 molar, K_K = 1e+20 molar
  P_COQ_x = 1
Component P_ACCOA
  values: K_H = 1e+20 molar, K_Mg = 1e+20 molar, K_K = 1e+20 molar
  P_ACCOA_x = 1
Component P_AKG
  values: K_H = 1e+20 molar, K_Mg = 1e+20 molar, K_K = 1e+20 molar
  P_AKG_x = 1
Component P_O2
  values: K_H = 1e+20 molar, K_Mg = 1e+20 molar, K_K = 1e+20 molar
  P_O2_x = 1
Component P_FADH2
  values: K_H = 1e+20 molar, K_Mg = 1e+20 molar, K_K = 1e+20 molar
  P_FADH2_x = 1
Component P_FAD
  values: K_H = 1e+20 molar, K_Mg = 1e+20 molar, K_K = 1e+20 molar
  P_FAD_x = 1
Component P_H
  values: K_H = 1e+20 molar, K_Mg = 1e+20 molar, K_K = 1e+20 molar
  P_H_x = 1
Component P_Mg
  values: K_H = 1e+20 molar, K_Mg = 1e+20 molar, K_K = 1e+20 molar
  P_Mg_x = 1
Component P_K
  values: K_H = 1e+20 molar, K_Mg = 1e+20 molar, K_K = 1e+20 molar
  P_K_x = 1
Component J_pdh
  values: K_mA = 3.83e-05 molar, K_mB = 9.9e-06 molar, K_mC = 6.07e-05 molar, K_iACCOA = 4.02e-05 molar, K_iNADH = 4e-05 molar, minCon = 1e-32 molar
  dGr0_pdh = dGf1_CO2_tot + dGf1_ACCOA + dGf1_NADH - dGf1_PYR - dGf1_COASH - dGf1_NAD - dGf1_H2O
  K0_eq_pdh = 1 * exp((-dGr0_pdh) / RT)
  K_eq_pdh = K0_eq_pdh * P_CO2_tot_x * P_ACCOA_x * P_NADH_x / (H_x * P_PYR_x * P_COASH_x * P_NAD_x)
  alpha_i1 = 1 + ACCOA_x / K_iACCOA
  alpha_i2 = 1 + NADH_x / K_iNADH
  J_pdh = {V_mf * (PYR_x * COASH_x * NAD_x - CO2_tot_x * ACCOA_x * NADH_x / K_eq_pdh) / (K_mC * alpha_i2 * PYR_x * COASH_x + K_mB * alpha_i1 * PYR_x * NAD_x + K_mA * COASH_x * NAD_x + PYR_x * COASH_x * NAD_x) if PYR_x > minCon and COASH_x > minCon and NAD_x > minCon; otherwise 0}
Component J_cits
  values: K_mA = 4e-06 molar, K_mB = 1.4e-05 molar, K_ia = 3.33e-06 molar, K_iCIT = 0.0016 molar, K_iATP = 0.0009 molar, K_iADP = 0.0018 molar, K_iAMP = 0.006 molar, K_iCOASH = 6.7e-05 molar, K_iSCOA = 0.00014 molar
  dGr0_cits = dGf1_COASH + dGf1_CIT - dGf1_ACCOA - dGf1_OAA - dGf1_H2O
  K0_eq_cits = 1 * exp((-dGr0_cits) / RT)
  K_eq_cits = K0_eq_cits * P_CIT_x * P_COASH_x / (H_x^2 * P_ACCOA_x * P_OAA_x)
  alpha_i1 = 1 + uCIT_x / K_iCIT
  alpha_i2 = 1 + uATP_x / K_iATP + uADP_x / K_iADP + uAMP_x / K_iAMP + COASH_x / K_iCOASH + SCOA_x / K_iSCOA
  J_cits = V_mf * (ACCOA_x * OAA_x - COASH_x * CIT_x / K_eq_cits) / (K_ia * K_mB * alpha_i1 + K_mA * alpha_i1 * ACCOA_x + K_mB * alpha_i2 * OAA_x + OAA_x * ACCOA_x)
Component J_acon
  values: K_mA = 0.001161 molar, K_mP = 0.000434 molar
  dGr0_acon = dGf1_ICIT - dGf1_CIT
  K0_eq_acon = exp((-dGr0_acon) / RT)
  K_eq_acon = K0_eq_acon * P_ICIT_x / P_CIT_x
  V_mr = V_mf * K_mP / (K_mA * K_eq_acon)
  J_acon = V_mf * V_mr * (CIT_x - ICIT_x / K_eq_acon) / (K_mA * V_mr + V_mr * CIT_x + V_mf * ICIT_x / K_eq_acon)
Component J_isod
  values: K_mA = 7.4e-05 molar, K_mB = 0.000183 molar, K_ib = 2.38e-05 molar, K_iq = 2.9e-05 molar, n_H = 3, K_iATP = 9.1e-05 molar, K_aADP = 5e-05 molar, minCon = 1e-32 molar
  dGr0_isod = dGf1_AKG + dGf1_NADH + dGf1_CO2_tot - dGf1_ICIT - dGf1_NAD - dGf1_H2O
  K0_eq_isod = 1 * exp((-dGr0_isod) / RT)
  K_eq_isod = K0_eq_isod * P_CO2_tot_x * P_AKG_x * P_NADH_x / (H_x^2 * P_NAD_x * P_ICIT_x)
  alpha_i = 1 + K_aADP / fADP_x * (1 + fATP_x / K_iATP)
  J_isod = {V_mf * (1 - CO2_tot_x * AKG_x * NADH_x / (K_eq_isod * NAD_x * ICIT_x)) / (1 + (K_mB / ICIT_x)^n_H * alpha_i + K_mA / NAD_x * (1 + (K_ib / ICIT_x)^n_H * alpha_i + NADH_x * alpha_i / K_iq)) if NAD_x > minCon and ICIT_x > minCon; otherwise 0}
Component J_akgd
  values: K_mA = 8e-05 molar, K_mB = 5.5e-05 molar, K_mC = 2.1e-05 molar, K_iq = 6.9e-06 molar, K_ir1 = 6.01053e-07 molar, K_ir2 = 1000 molar, K_iATP = 5e-05 molar, K_aADP = 0.0001 molar, minCon = 1e-32 molar
  dGr0_akgd = dGf1_CO2_tot + dGf1_SCOA + dGf1_NADH - dGf1_AKG - dGf1_COASH - dGf1_NAD - dGf1_H2O
  K0_eq_akgd = 1 * exp((-dGr0_akgd) / RT)
  K_eq_akgd = K0_eq_akgd * P_CO2_tot_x * P_SCOA_x * P_NADH_x / (H_x * P_COASH_x * P_AKG_x * P_NAD_x)
  alpha_i = 1 + K_aADP / fADP_x * (1 + fATP_x / K_iATP)
  J_akgd = {V_mf * (1 - CO2_tot_x * SCOA_x * NADH_x / (K_eq_akgd * AKG_x * COASH_x * NAD_x)) / (1 + K_mA / AKG_x * alpha_i + K_mB / COASH_x * (1 + SCOA_x / K_iq) + K_mC / NAD_x * (1 + NADH_x / K_ir1)) / (1 + NADH_x / K_ir2) if AKG_x > minCon and COASH_x > minCon and NAD_x > minCon; otherwise 0}
Component J_scoas
  values: K_ia = 5.5e-06 molar, K_ib = 0.0001 molar, K_ic = 0.002 molar, K_ip = 2e-05 molar, K_iq = 0.003 molar, K_ir = 1.11e-05 molar, K_mA = 1.6e-05 molar, K_mB = 5.5e-05 molar, K_mC = 0.00066 molar, K_mP = 2e-05 molar, K_mQ = 0.00088 molar, K_mR = 1.11e-05 molar
  dGr0_scoas = dGf1_COASH + dGf1_SUC + dGf1_GTP - dGf1_GDP - dGf1_SCOA - dGf1_Pi
  K0_eq_scoas = 1 * exp((-dGr0_scoas) / RT)
  K_eq_scoas = K0_eq_scoas * P_COASH_x * P_SUC_x * P_GTP_x / (H_x * P_GDP_x * P_SCOA_x * P_PI_x)
  V_mr = V_mf * K_mP * K_iq * K_ir / (K_eq_scoas * K_ia * K_ib * K_mC)
  J_scoas = V_mf * V_mr * (GDP_x * SCOA_x * PI_x - COASH_x * SUC_x * GTP_x / K_eq_scoas) / (V_mr * K_ia * K_ib * K_mC + V_mr * K_ib * K_mC * GDP_x + V_mr * K_ia * K_mB * PI_x + V_mr * K_mC * GDP_x * SCOA_x + V_mr * K_mB * GDP_x * PI_x + V_mr * K_mA * SCOA_x * PI_x + V_mr * GDP_x * SCOA_x * PI_x + V_mf * K_ir * K_mQ * COASH_x / K_eq_scoas + V_mf * K_iq * K_mP * GTP_x / K_eq_scoas + V_mf * K_mR * COASH_x * SUC_x / K_eq_scoas + V_mf * K_mQ * COASH_x * GTP_x / K_eq_scoas + V_mf * K_mP * SUC_x * GTP_x / K_eq_scoas + V_mf * COASH_x * SUC_x * GTP_x / K_eq_scoas + V_mf * K_mQ * K_ir * GDP_x * COASH_x / (K_ia * K_eq_scoas) + V_mr * K_ia * K_mB * PI_x * GTP_x / K_ir + V_mf * K_mQ * K_ir * GDP_x * SCOA_x * COASH_x / (K_ia * K_ib * K_eq_scoas) + V_mr * K_mA * SCOA_x * PI_x * GTP_x / K_ir + V_mf * K_mR * GDP_x * COASH_x * SUC_x / (K_ia * K_eq_scoas) + V_mr * K_ia * K_mB * PI_x * SUC_x * GTP_x / (K_iq * K_ir) + V_mf * K_ir * K_mQ * GDP_x * SCOA_x * PI_x * COASH_x / (K_ia * K_ib * K_ic * K_eq_scoas) + V_mf * K_ip * K_mR * GDP_x * SCOA_x * PI_x * SUC_x / (K_ia * K_ib * K_ic * K_eq_scoas) + V_mf * K_mR * GDP_x * SCOA_x * COASH_x * SUC_x / (K_ia * K_ib * K_eq_scoas) + V_mr * K_mA * SCOA_x * PI_x * SUC_x * GTP_x / (K_iq * K_ir) + V_mr * K_mA * K_ic * SCOA_x * COASH_x * SUC_x * GTP_x / (K_ip * K_iq * K_ir) + V_mr * K_ia * K_mB * PI_x * COASH_x * SUC_x * GTP_x / (K_ip * K_iq * K_ir) + V_mf * K_mR * GDP_x * SCOA_x * PI_x * COASH_x * SUC_x / (K_ia * K_ib * K_ic * K_eq_scoas) + V_mr * K_mA * SCOA_x * PI_x * COASH_x * SUC_x * GTP_x / (K_ip * K_iq * K_ir))
Component J_sdh
  values: K_ia = 0.00012 molar, K_iq = 0.001275 molar, K_mSUC = 0.000467 molar, K_mCOQ = 0.00048 molar, K_mQH2 = 2.45e-06 molar, K_mFUM = 0.0012 molar, K_iOAA = 1.5e-06 molar, K_aSUC = 0.00045 molar, K_aFUM = 0.000375 molar
  dGr0_sdh = dGf1_QH2 + dGf1_FUM - dGf1_SUC - dGf1_COQ
  K0_eq_sdh = exp((-dGr0_sdh) / RT)
  K_eq_sdh = K0_eq_sdh * P_FUM_x * P_QH2_x / (P_SUC_x * P_COQ_x)
  V_mr = V_mf * K_mQH2 * K_iq / (K_eq_sdh * K_ia * K_mCOQ)
  alpha_i = (1 + OAA_x / K_iOAA + SUC_x / K_aSUC + FUM_x / K_aFUM) / (1 + SUC_x / K_aSUC + FUM_x / K_aFUM)
  J_sdh = V_mf * V_mr * (SUC_x * COQ_x - QH2_x * FUM_x / K_eq_sdh) / (V_mr * K_ia * K_mCOQ * alpha_i + V_mr * K_mCOQ * SUC_x + V_mr * K_mSUC * alpha_i * COQ_x + V_mf * K_mFUM * alpha_i * QH2_x / K_eq_sdh + V_mf * K_mQH2 * FUM_x / K_eq_sdh + V_mr * SUC_x * COQ_x + V_mf * K_mFUM * SUC_x * QH2_x / (K_eq_sdh * K_ia) + V_mr * K_mSUC * COQ_x * FUM_x / K_iq + V_mf * QH2_x * FUM_x / K_eq_sdh)
Component J_fum
  values: K_mFUM = 4.47e-05 molar, K_mMAL = 0.0001977 molar, K_iCIT = 0.0035 molar, K_iATP = 4e-05 molar, K_iADP = 0.0004 molar, K_iGTP = 8e-05 molar, K_iGDP = 0.00033 molar
  dGr0_fum = dGf1_MAL - dGf1_FUM - dGf1_H2O
  K0_eq_fum = exp((-dGr0_fum) / RT)
  K_eq_fum = K0_eq_fum * P_MAL_x / P_FUM_x
  V_mr = V_mf * K_mMAL / (K_eq_fum * K_mFUM)
  alpha_i = 1 + CIT_x / K_iCIT + fATP_x / K_iATP + fADP_x / K_iADP + fGTP_x / K_iGTP + fGDP_x / K_iGDP
  J_fum = V_mr * V_mf * (FUM_x - MAL_x / K_eq_fum) / (K_mFUM * V_mr * alpha_i + V_mr * FUM_x + V_mf * MAL_x / K_eq_fum)
Component J_mdh
  values: K_ia = 0.000279 molar, K_ib = 0.00036 molar, K_ip = 5.5e-06 molar, K_iq = 3.18e-06 molar, K_mNAD = 9.055e-05 molar, K_mMAL = 0.00025 molar, K_mOAA = 6.128e-06 molar, K_mNADH = 2.58e-06 molar, K_iATP = 0.0001832 molar, K_iADP = 0.0003944 molar, K_iAMP = 0.00042 molar
  dGr0_mdh = dGf1_OAA + dGf1_NADH - dGf1_NAD - dGf1_MAL
  K0_eq_mdh = 1 * exp((-dGr0_mdh) / RT)
  K_eq_mdh = K0_eq_mdh * P_OAA_x * P_NADH_x / (H_x * P_MAL_x * P_NAD_x)
  V_mr = V_mf * K_iq * K_mOAA / (K_eq_mdh * K_ia * K_mMAL)
  alpha_i = 1 + fATP_x / K_iATP + fADP_x / K_iADP + fAMP_x / K_iAMP
  J_mdh = V_mf * V_mr * (NAD_x * MAL_x - OAA_x * NADH_x / K_eq_mdh) / (V_mr * K_ia * K_mMAL * alpha_i + V_mr * K_mMAL * NAD_x + V_mr * K_mNAD * alpha_i * MAL_x + V_mf * K_mNADH * alpha_i * OAA_x / K_eq_mdh + V_mf * K_mOAA * NADH_x / K_eq_mdh + V_mr * NAD_x * MAL_x + V_mf * K_mNADH * NAD_x * OAA_x / (K_eq_mdh * K_ia) + V_mf * OAA_x * NADH_x / K_eq_mdh + V_mr * K_mNAD * MAL_x * NADH_x / K_iq + V_mr * NAD_x * MAL_x * OAA_x / K_ip + V_mf * MAL_x * OAA_x * NADH_x / (K_ib * K_eq_mdh))
Component J_ndk
  values: K_ia = 0.00017 molar, K_ib = 0.0001436 molar, K_ip = 0.0001466 molar, K_iq = 0.0001565 molar, K_mA = 0.000111 molar, K_mB = 0.0001 molar, K_mP = 0.00026 molar, K_mQ = 0.000278 molar, K_iAMP = 0.00065 molar, minCon = 1e-32 molar
  dGr0_ndk = dGf1_GDP + dGf1_ATP - dGf1_GTP - dGf1_ADP
  K0_eq_ndk = exp((-dGr0_ndk) / RT)
  K_eq_ndk = K0_eq_ndk * P_GDP_x * P_ATP_x / (P_GTP_x * P_ADP_x)
  V_mr = V_mf * K_mQ * K_ip / (K_eq_ndk * K_ia * K_mB)
  alpha_i = 1 + fAMP_x / K_iAMP
  J_ndk_f = {V_mf * V_mr / alpha_i * GTP_x * ADP_x / (V_mr * K_mB * GTP_x + V_mr * K_mA * ADP_x + V_mf * K_mQ * GDP_x / K_eq_ndk + V_mf * K_mP * ATP_x / K_eq_ndk + V_mr * GTP_x * ADP_x + V_mf * K_mQ * GTP_x * GDP_x / (K_eq_ndk * K_ia) + V_mf * GDP_x * ATP_x / K_eq_ndk + V_mr * K_mA * ADP_x * ATP_x / K_iq) if GTP_x > minCon and ADP_x > minCon; otherwise 0}
  J_ndk = {J_ndk_f - V_mf * V_mr / alpha_i * GDP_x * ATP_x / K_eq_ndk / (V_mr * K_mB * GTP_x + V_mr * K_mA * ADP_x + V_mf * K_mQ * GDP_x / K_eq_ndk + V_mf * K_mP * ATP_x / K_eq_ndk + V_mr * GTP_x * ADP_x + V_mf * K_mQ * GTP_x * GDP_x / (K_eq_ndk * K_ia) + V_mf * GDP_x * ATP_x / K_eq_ndk + V_mr * K_mA * ADP_x * ATP_x / K_iq) if GDP_x > minCon and ATP_x > minCon; otherwise J_ndk_f}
Component J_got
  values: K_ia = 0.00348 molar, K_ib = 0.00071 molar, K_ip = 5e-05 molar, K_iq = 0.0084 molar, K_mA = 0.0039 molar, K_mB = 0.00043 molar, K_mP = 8.8e-05 molar, K_mQ = 0.0089 molar, K_iAKG = 0.0166 molar, minCon = 1e-32 molar
  dGr0_got = dGf1_OAA + dGf1_GLU - dGf1_ASP - dGf1_AKG
  K0_eq_got = exp((-dGr0_got) / RT)
  K_eq_got = K0_eq_got * P_GLU_x * P_OAA_x / (P_ASP_x * P_AKG_x)
  V_mr = V_mf * K_mQ * K_ip / (K_eq_got * K_ia * K_mB)
  alpha_i = 1 + AKG_x / K_iAKG
  J_got_f = {V_mf * V_mr * ASP_x * AKG_x / (V_mr * K_mB * ASP_x + V_mr * K_mA * alpha_i * AKG_x + V_mf * K_mQ * alpha_i * OAA_x / K_eq_got + V_mf * K_mP * GLU_x / K_eq_got + V_mr * ASP_x * AKG_x + V_mf * K_mQ * ASP_x * OAA_x / (K_eq_got * K_ia) + V_mf * OAA_x * GLU_x / K_eq_got + V_mr * K_mA * AKG_x * GLU_x / K_iq) if ASP_x > minCon and AKG_x > minCon; otherwise 0}
  J_got = {J_got_f - V_mf * V_mr * OAA_x * GLU_x / K_eq_got / (V_mr * K_mB * ASP_x + V_mr * K_mA * alpha_i * AKG_x + V_mf * K_mQ * alpha_i * OAA_x / K_eq_got + V_mf * K_mP * GLU_x / K_eq_got + V_mr * ASP_x * AKG_x + V_mf * K_mQ * ASP_x * OAA_x / (K_eq_got * K_ia) + V_mf * OAA_x * GLU_x / K_eq_got + V_mr * K_mA * AKG_x * GLU_x / K_iq) if OAA_x > minCon and GLU_x > minCon; otherwise J_got_f}
Component J_PYRH
  J_PYRH = X_PYRH * (PYR_i / P_PYR_i * H_i - PYR_x / P_PYR_x * H_x)
Component J_GLUH
  J_GLUH = X_GLUH * (GLU_i / P_GLU_i * H_i - GLU_x / P_GLU_x * H_x)
Component J_CITMAL
  J_CITMAL = X_CITMAL * (hCIT_i * MAL_x / P_MAL_x - hCIT_x * MAL_i / P_MAL_i)
Component J_AKGMAL
  values: K_mAKGi = 0.0003 molar, K_mAKGx = 0.00017 molar, K_mMALi = 0.0014 molar, K_mMALx = 0.0007 molar
  J_AKGMAL = X_AKGMAL * (AKG_i * MAL_x - AKG_x * MAL_i) / (K_mAKGi * K_mMALx * (2 + MAL_i / K_mMALi + MAL_x / K_mMALx + AKG_i / K_mAKGi + AKG_x / K_mAKGx + MAL_i * AKG_x / (K_mMALi * K_mAKGx) + MAL_x * AKG_i / (K_mMALx * K_mAKGi)))
Component J_MALPI
  J_MALPI = X_MALPI * (MAL_i / P_MAL_i * PI_x / P_PI_x - MAL_x / P_MAL_x * PI_i / P_PI_i)
Component J_ASPGLU
  values: K_iASPi = 2.8e-05 molar, K_iASPx = 0.0028 molar, K_iGLUi = 0.00018 molar, K_iGLUx = 0.0016 molar, m = 1.8, pKa_ASPGLU = 6.5
  K_eqASPGLU = exp((-F) * dPsi / RT) * P_ASP_x * P_GLU_i / (P_ASP_i * P_GLU_x)
  K_hASPGLU = 1 * 10^(-pKa_ASPGLU)
  J_ASPGLU = X_ASPGLU * (K_eqASPGLU * ASP_i * GLU_x * H_x - ASP_x * GLU_i * H_i) / (K_eqASPGLU * K_iASPi * K_iGLUx * K_hASPGLU * (2 * m + m * ASP_i / K_iASPi + ASP_i * GLU_x * H_x / (K_iASPi * K_iGLUx * K_hASPGLU) + m * ASP_x * H_i / (K_iASPx * K_hASPGLU) + ASP_x * GLU_i * H_i / (K_iASPx * K_iGLUi * K_hASPGLU) + m * ASP_x / K_iASPx + m * ASP_i * H_x / (K_iASPi * K_hASPGLU) + m * H_x / K_hASPGLU + m * GLU_i * H_i / (K_iGLUi * K_hASPGLU) + m * H_i / K_hASPGLU + m * GLU_x * H_x / (K_iGLUx * K_hASPGLU)))
Component J_SUCMAL
  J_SUCMAL = X_SUCMAL * (SUC_i / P_SUC_i * MAL_x / P_MAL_x - SUC_x / P_SUC_x * MAL_i / P_MAL_i)
Component J_PYRt
  J_PYRt = gamma * p_TI * (PYR_c - PYR_i)
Component J_CITt
  J_CITt = gamma * p_TI * (CIT_c - CIT_i)
Component J_MALt
  J_MALt = gamma * p_TI * (MAL_c - MAL_i)
Component J_AKGt
  J_AKGt = gamma * p_TI * (AKG_c - AKG_i)
Component J_SUCt
  J_SUCt = gamma * p_TI * (SUC_c - SUC_i)
Component J_GLUt
  J_GLUt = gamma * p_TI * (GLU_c - GLU_i)
Component J_ASPt
  J_ASPt = gamma * p_TI * (ASP_c - ASP_i)
Component J_FUMt
  values: zero = 0 micrometer per second
  J_FUMt = gamma * zero * (FUM_c - FUM_i)
Component J_ICITt
  J_ICITt = gamma * p_TI * (ICIT_c - ICIT_i)
Component J_ADPt
  J_ADPt = gamma * p_A * (ADP_c - ADP_i)
Component J_ATPt
  J_ATPt = gamma * p_A * (ATP_c - ATP_i)
Component J_AMPt
  J_AMPt = gamma * p_A * (AMP_c - AMP_i)
Component J_PIt
  J_PIt = gamma * p_PI * (PI_c - PI_i)
Component J_C1
  dGr0_C1 = dGf1_NAD + dGf1_QH2 - dGf1_NADH - dGf1_COQ
  K_eq_C1 = 1 * exp((-(dGr0_C1 + 4 * F * dPsi)) / RT)
  K_app_C1 = K_eq_C1 * H_x^5 / H_i^4
  J_C1 = X_C1 * (K_app_C1 * NADH_x * COQ_x - NAD_x * QH2_x)
Component J_C3
  values: minCon = 1e-32 molar
  dGr0_C3 = dGf1_COQ + 2 * dGf1_Cred - dGf1_QH2 - 2 * dGf1_Cox
  K_eq_C3 = 1 * exp((-(dGr0_C3 + 2 * F * dPsi)) / RT)
  K_app_C3 = K_eq_C3 * H_x^2 / H_x^4
  QH2_x = {QH2_x_in if QH2_x_in > minCon; otherwise minCon}
  COQ_x = {COQ_x_in if COQ_x_in > minCon; otherwise minCon}
  J_C3 = X_C3 * (1 + PI_x / k_PI_1) / (1 + PI_x / k_PI_2) * (sqrt(K_app_C3) * Cox_i * sqrt(QH2_x) - Cred_i * sqrt(COQ_x))
Component J_C4
  values: minCon = 1e-32 molar
  dGr0_C4 = 2 * dGf1_Cox + dGf1_H2O - 2 * dGf1_Cred - 0.5 * dGf1_O2
  K_eq_C4 = exp((-(dGr0_C4 + 4 * F * dPsi)) / RT)
  K_app_C4 = K_eq_C4 * H_x^4 / (H_i^2 * 1^2)
  O2_x = {O2_x_in if O2_x_in > minCon; otherwise minCon}
  J_C4 = X_C4 * O2_x / (O2_x + k_O2) * exp(F * dPsi / RT) * Cred_i / cytC_tot * (K_app_C4^(1 / 2) * Cred_i * (O2_x / 1)^(1 / 4) - Cox_i)
Component J_F1
  dGr0_F1 = dGf1_ATP + dGf1_H2O - dGf1_ADP - dGf1_PI
  K_eq_F1 = exp((-(dGr0_F1 - n_A * F * dPsi)) / RT) / 1
  K_app_F1 = K_eq_F1 * H_i^n_A / H_x^(n_A - 1) * P_ATP_x / (P_ADP_x * P_PI_x)
  J_F1 = X_F1 * (K_app_F1 * ADP_x * PI_x - ATP_x)
Component J_ANT
  values: minCond = 1e-09 molar
  J_ANT = {X_ANT * (ADP_i / P_ADP_i / (ADP_i / P_ADP_i + ATP_i / P_ATP_i * exp(theta * F * dPsi / RT)) - ADP_x / P_ADP_x / (ADP_x / P_ADP_x + ATP_x / P_ATP_x * exp(theta * (F - 1) * dPsi / RT))) * ADP_i / P_ADP_i / (ADP_i / P_ADP_i + k_mADP) if ADP_i > minCond and ATP_x > minCond; otherwise 0}
Component J_PIHt
  J_PIHt = X_PIHt * (hPI_i * H_i - hPI_x * H_x) / (k_PIHt * (1 + hPI_i / k_PIHt) * (1 + hPI_x / k_PIHt))
Component J_Hle
  values: minCond = 1e-09 millivolt
  J_Hle = {X_Hle * dPsi * (H_i * exp(F * dPsi / RT) - H_x) / (exp(F * dPsi / RT) - 1) if abs(dPsi) > minCond; otherwise X_Hle * RT * (H_i - H_x) / F}
Component J_KH
  J_KH = X_KH * (K_i * H_x - K_x * H_i)
Component J_HK
  values: K_ia = 0.001 molar, K_ib = 4.7e-05 molar, K_ip = 4.7e-05 molar, K_iq = 0.001 molar, K_mA = 0.001 molar, K_mB = 4.7e-05 molar, K_mP = 4.7e-05 molar, K_mQ = 0.001 molar, Ki_G6P = 1e-05 molar
  dGr0_HK = dGf1_G6P + dGf1_ADP - dGf1_GLC - dGf1_ATP
  K_eq_HK = 1 * exp((-dGr0_HK) / RT)
  Kapp_HK = K_eq_HK * P_G6P_c * P_ADP_c / (H_c * P_ATP_c * P_GLC_c)
  Kapp_HK_m = Kapp_HK * KMg_ATP * P_ATP_c / (KMg_ADP * P_ADP_c)
  J_HK = X_HK / (K_ib * K_mA) * (mATP_c * GLC_c - G6P_c * mADP_c / Kapp_HK_m) / (1 + mATP_c / K_ia + GLC_c / K_ib + mATP_c * GLC_c / (K_ib * K_mA) + G6P_c / K_ip + mADP_c / K_iq + G6P_c * mADP_c / (K_iq * K_mP) + G6P_c * GLC_c / (Ki_G6P * K_ib))
Component J_CKc
  values: X_CK = 1e+07 mole per second per l cyto volume per molar per molar
  Cr_c = CR_tot - PCr_c
  K_CK = exp(50.78 / RT) / 1
  J_CKc = {0 if ExpType = 1 or ExpType = 2 or ExpType = 5; otherwise X_CK * (K_CK * ADP_c / P_ADP_c * PCr_c * H_c - ATP_c / P_ATP_c * Cr_c)}
Component J_AK
  values: X_AK = 1e+07 mole per second per l mito volume per molar per molar
  dGr0_AK = dGf1_ATP + dGf1_AMP - 2 * dGf1_ADP
  K_eq_AK = exp((-dGr0_AK) / RT)
  Kapp_AKi = K_eq_AK * P_ATP_i * P_AMP_i / (P_ADP_i * P_ADP_i)
  Kapp_AKc = K_eq_AK * P_ATP_c * P_AMP_c / (P_ADP_c * P_ADP_c)
  J_AKi = {0 if ExpType = 1 or ExpType = 2 or ExpType = 5; otherwise X_AK * (Kapp_AKi * ADP_i * ADP_i - AMP_i * ATP_i)}
  J_AKc = {0 if ExpType = 1 or ExpType = 2 or ExpType = 5; otherwise X_AK * (Kapp_AKc * ADP_c * ADP_c - AMP_c * ATP_c)}
Component ddPsi_dt
  values: dPsi = -14.087 millivolt
  d(dPsi)/dtime = (4 * J_C1 + 2 * J_C3 + 4 * J_C4 - n_A * J_F1 - J_ANT - J_Hle + J_ASPGLU) / C_IM
Component dNAD_x_dt
  NAD_x = NAD_tot - NADH_x
  dNAD_x_dt = -dNADH_x_dt
Component dCOQ_x_dt
  COQ_x = Q_tot - QH2_x
  dCOQ_x_dt = -dQH2_x_dt
Component dCox_i_dt
  Cox_i = cytC_tot - Cred_i
Component dATP_x_dt
  values: ATP_x = 1.025e-11 molar
  d(ATP_x)/dtime = (J_ndk + J_F1 - J_ANT) / W_x
  dATP_x_dt = (J_ndk + J_F1 - J_ANT) / W_x
Component dADP_x_dt
  values: ADP_x = 0.01 molar
  d(ADP_x)/dtime = (-J_ndk - J_F1 + J_ANT) / W_x
  dADP_x_dt = (-J_ndk - J_F1 + J_ANT) / W_x
Component dAMP_x_dt
  values: AMP_x = 1e-06 molar, dAMP_x_dt = 0 molar per second
  d(AMP_x)/dtime = 0
Component dGTP_x_dt
  values: GTP_x = 2.7157e-10 molar
  d(GTP_x)/dtime = (J_scoas - J_ndk) / W_x
  dGTP_x_dt = (J_scoas - J_ndk) / W_x
Component dGDP_x_dt
  values: GDP_x = 0.005 molar
  d(GDP_x)/dtime = (-J_scoas + J_ndk) / W_x
  dGDP_x_dt = (-J_scoas + J_ndk) / W_x
Component dPI_x_dt
  values: PI_x = 0.00029918 molar
  d(PI_x)/dtime = (-J_scoas - J_F1 + J_PIHt - J_MALPI) / W_x
  dPI_x_dt = (-J_scoas - J_F1 + J_PIHt - J_MALPI) / W_x
Component dNADH_x_dt
  values: NADH_x = 8.4842e-21 molar
  d(NADH_x)/dtime = (J_pdh + J_isod + J_akgd + J_mdh - J_C1) / W_x
  dNADH_x_dt = (J_pdh + J_isod + J_akgd + J_mdh - J_C1) / W_x
Component dQH2_x_dt
  values: QH2_x = 0 molar
  d(QH2_x)/dtime = (J_sdh + J_C1 - J_C3) / W_x
  dQH2_x_dt = (J_sdh + J_C1 - J_C3) / W_x
Component dPYR_x_dt
  values: PYR_x = 1.2076e-11 molar
  d(PYR_x)/dtime = (-J_pdh + J_PYRH) / W_x
  dPYR_x_dt = (-J_pdh + J_PYRH) / W_x
Component dACCOA_x_dt
  values: ACCOA_x = 2.5507e-12 molar
  d(ACCOA_x)/dtime = (J_pdh - J_cits) / W_x
  dACCOA_x_dt = (J_pdh - J_cits) / W_x
Component dCIT_x_dt
  values: CIT_x = 6.8151e-05 molar
  d(CIT_x)/dtime = (-J_acon + J_CITMAL + J_cits) / W_x
  dCIT_x_dt = (-J_acon + J_CITMAL + J_cits) / W_x
Component dICIT_x_dt
  values: ICIT_x = 9.3558e-07 molar
  d(ICIT_x)/dtime = (J_acon - J_isod) / W_x
  dICIT_x_dt = (J_acon - J_isod) / W_x
Component dAKG_x_dt
  values: AKG_x = 4.7979e-11 molar
  d(AKG_x)/dtime = (J_isod - J_akgd - J_got + J_AKGMAL) / W_x
  dAKG_x_dt = (J_isod - J_akgd - J_got + J_AKGMAL) / W_x